EC 1.1.1.87: homoisocitrate dehydrogenase (BRENDA) (part 1 of 2)
Reaction: (1R,2S)-1-hydroxybutane-1,2,4-tricarboxylate + NAD+ = 2-oxoadipate + CO2 + NADH + H+
Class: Oxidoreductases > Acting on the CH-OH group of donors > With NAD+ or NADP+ as acceptor
Synonyms: (-)-1-hydroxy-1,2,4-butanetricarboxylate:NAD+ oxidoreductase (decarboxylating), 2-hydroxy-3-carboxyadipate dehydrogenase, 3-carboxy-2-hydroxyadipate dehydrogenase, 3-carboxy-2-hydroxyadipate:NAD+ oxidoreductase (decarboxylating), beta-decarboxylating dehydrogenase, dehydrogenase, homoisocitrate, EC 1.1.1.155, HIc, HIc dehydrogenase, HICDH, homoisocitrate dehydrogenase, homoisocitric dehydrogenase, isocitrate-homoisocitrate dehydrogenase, LYS12, protein PH1722, ScHICDH, TK0280
BRENDA pathways: citric acid cycle; lysine metabolism; methylaspartate cycle
KEGG pathways: Biosynthesis of secondary metabolites; Glutathione metabolism; Lysine biosynthesis; Microbial metabolism in diverse environments
MetaCyc pathways: L-lysine biosynthesis IV; L-lysine biosynthesis V; coenzyme B biosynthesis

Protein in Saccharomyces cerevisiae: studied in [Garrad 1992, Rowley 1970, Broquist 1971, Strassmann 1965, Yamamoto 2007, Lin 2008a, Yamamoto 2008, Lin 2008b, Lin 2009]; LYS12 (P40495) [Hsu 2015, Wang 2017]
Reaction and mechanism in Saccharomyces cerevisiae: (1R,2S)-1-hydroxybutane-1,2,4-tricarboxylate + NAD+ = 2-oxoadipate + CO2 + NADH + H+ (two enzyme groups act as acid-base catalysts in the reaction. A group with a pKa of 6.5-7 acts as a general base accepting a proton as the beta-hydroxy acid is oxidized to the beta-keto acid, and this residue participates in all three of the chemical steps, acting to shuttle a proton between the C2 hydroxyl and itself. The second group acts as a general acid with a pKa of 9.5 and likely catalyzes the tautomerization step by donating a proton to the enol to give the final product) [Lin 2008a]; (1R,2S)-1-hydroxybutane-1,2,4-tricarboxylate + NAD+ = 2-oxoadipate + CO2 + NADH + H+ (there are 2 groups acting as acid-base catalysts in the reaction. One residue with a pKa of 6.5-7.0 serves as the general base to accept a proton as the beta-hydroxy acid is oxidized to the beta-keto acid, and this residue participates in all three of the chemical steps, acting to shuttle a proton between the C2 hydroxyl and itself. The metal ion then acts as a Lewis acid to catalyze the decarboxylation of the beta-ketoacid, with the general base donating a proton to the keto oxygen as the enol of alpha-ketoadipate is formed. A second residue with a pKa of 9.5 likely catalyzes the tautomerization step by donating a proton to the enol to give the final product. Catalytic rapid equilibrium random kinetic mechanism, overview) [Hsu 2015]
Natural substrates and products in Saccharomyces cerevisiae: 1-hydroxy-1,2,4-butanetricarboxylate + NAD+ -> 2-oxoadipate + CO2 + NADH [Garrad 1992, Broquist 1971]; 1-hydroxy-1,2,4-butanetricarboxylate + NAD+ <=> 2-oxoadipate + CO2 + NADH [Rowley 1970]; 3-carboxy-2-hydroxyadipate + NAD+ -> 2-oxoadipate + CO2 + NADH (intermediate in lysine biosynthesis) [Strassmann 1965]; (1R,2S)-1-hydroxybutane-1,2,4-tricarboxylate + NAD+ -> 2-oxoadipate + NADH + H+ + CO2 [Lin 2008b, Lin 2009]; homoisocitrate + NAD+ <=> 2-oxoadipate + CO2 + NADH + H+ [Hsu 2015]
Substrates and products in Saccharomyces cerevisiae: 1-hydroxy-1,2,4-butanetricarboxylate + NAD+ <=> 2-oxoadipate + CO2 + NADH (i.e. homoisocitrate) [Rowley 1970]; catalyzes keto-enol tautomerization of tritiated alpha-ketoadipate, not: ethanol, isocitrate, malate, glutamate [Rowley 1970]; 3-carboxy-2-hydroxyadipate + NAD+ -> 2-oxoadipate + CO2 + NADH [Strassmann 1965]; (2R,3S)-3-(2-hydroxyethyl)malate + NAD+ -> ? [Yamamoto 2007]; (2R,3S)-3-(3-aminopropyl)malate + NAD+ -> ? [Yamamoto 2007]; (2R,3S)-3-(3-hydroxypropyl)malate + NAD+ -> ? [Yamamoto 2007]; (2R,3S)-3-(4-hydroxybutyl)malate + NAD+ -> ? [Yamamoto 2007]; (2R,3S)-3-(4-pentenyl)malic acid + NAD+ -> ? [Yamamoto 2007]; (2R,3S)-3-allylmalic acid + NAD+ -> ? [Yamamoto 2007]; (2R,3S)-3-propylmalic acid + NAD+ -> ? [Yamamoto 2007]; 3-vinylmalate + NAD+ -> ? [Yamamoto 2007]; ethylmalate + NAD+ -> ? [Yamamoto 2007]; homoisocitrate + NAD+ -> ? [Yamamoto 2007]; no activity with isocitrate, isopropylmalate, and tartrate [Yamamoto 2007]; 2(R),3(S)-homoisocitrate + NAD+ -> alpha-ketoadipate + NADH + CO2 + H+ (with homoisocitrate as the substrate, no primary deuterium isotope effect is observed, and a small 13C kinetic isotope effect indicates that the decarboxylation step contributes only slightly to rate limitation) [Lin 2008a]; homoisocitrate + NAD+ <=> alpha-ketoadipate + NADH + CO2 + H+ [Lin 2008a]; homoisocitrate + NAD+ <=> 2-oxoadipate + CO2 + NADH + H+ [Lin 2008a]; isocitrate + NAD+ <=> ? [Lin 2008a]; threo-D-isocitric acid + NAD+ -> ? (with isocitrate as the substrate, primary deuterium and 13C isotope effects indicate that hydride transfer and decarboxylation steps contribute to rate limitation, and that the decarboxylation step is the more rate-limiting of the two. The multiple-substrate deuterium/13C isotope effects suggest a stepwise mechanism with hydride transfer preceding decarboxylation) [Lin 2008a]; homoisocitrate + NAD+ <=> alpha-ketoadipate + NADH + CO2 [Yamamoto 2008]; trisodium (2S,3R)-2-(carboxylatomethoxy)-3-hydroxybutanedioate + NAD+ -> ? + NADH + CO2 [Yamamoto 2008]; trisodium (2S,3R)-2-[(carboxylatomethyl)amino]-3-hydroxybutanedioate + NAD+ -> ? + NADH + CO2 [Yamamoto 2008]; (1R,2S)-1-hydroxybutane-1,2,4-tricarboxylate + NAD+ -> 2-oxoadipate + NADH + H+ + CO2 (substitution of potassium acetate for KCl changes the kinetic mechanism of HIcDH from a steady state random to a fully ordered mechanism with the binding of Mg-HIc followed by K+ and NAD+) [Lin 2008b]; isocitrate + NAD+ -> ? + NADH + H+ (low activity) [Lin 2008b]
Substrates and products in Saccharomyces cerevisiae: (1R,2S)-1-hydroxybutane-1,2,4-tricarboxylate + NAD+ -> 2-oxoadipate + NADH + H+ + CO2 (homoisocitrate dehydrogenase catalyzes the Mg2+- and K+-dependent oxidative decarboxylation of homoisocitrate to alpha-ketoadipate using NAD as the oxidant, it utilizes a Lys-Tyr pair to catalyze the acid-base chemistry of the reaction, the active site Lys-Tyr pair consists of lysine 206 and tyrosine 150) [Lin 2009]; the wild-type enzyme with isocitrate as the substrate is about 200times slower than with homoisocitrate [Hsu 2015]; (1R,2S)-1-hydroxybutane-1,2,4-tricarboxylate + NAD+ -> 2-oxoadipate + CO2 + NADH + H+ [Wang 2017]
Cofactors in Saccharomyces cerevisiae: NAD+ [Rowley 1970, Strassmann 1965, Yamamoto 2007, Lin 2008b, Lin 2009, Hsu 2015]; NADH [Rowley 1970, Hsu 2015]; NAD+ (NADP+ can replace NAD+) [Broquist 1971]; NADP+ (NADP+ can replace NAD+) [Broquist 1971]
Metals and ions in Saccharomyces cerevisiae: K+ (required for optimal activity) [Rowley 1970]; Mg2+ (stimulation of oxidative decarboxylation, required for reductive carboxylation) [Rowley 1970]; Mn2+ (stimulation of oxidative decarboxylation) [Rowley 1970]; Mg2+ (required) [Broquist 1971]; Mg2+ (activation, 2fold activity at 5 mM) [Strassmann 1965]; Mg2+ [Yamamoto 2007, Lin 2008a, Yamamoto 2008]; K+ (activates) [Lin 2008b]; Mg2+ (activates, increase in the affinity of enzyme for Mg-HIc as a result of elimination of the inhibitory effect of Cl-) [Lin 2008b]; selectivity of the activator site for monovalent ions, K+ is the best activator, and NH4+ and Rb+ are also activators of the reaction, while Cs+, Li+, and Na+ are not, overview. Substitution of potassium acetate for KCl changes the kinetic mechanism of HIcDH from a steady state random to a fully ordered mechanism with the binding of Mg-HIc followed by K+ and NAD+ [Lin 2008b]; NH4+ (activates) [Lin 2008b]; Rb+ (activates) [Lin 2008b]; K+ (dependent on) [Lin 2009]; Mg2+ (dependent on) [Lin 2009]; K+ (the enzyme requires a potassium ion as an activator, for optimal binding of NAD+) [Hsu 2015]; Mg2+ (required, three conserved aspartate residues, D243, D267 and D271, coordinate Mg2+, which is also coordinated to the alpha-carboxylate and alpha-hydroxyl of homoisocitrate) [Hsu 2015]
Activators (+) in Saccharomyces cerevisiae: 2-oxoadipate (required for reductive carboxylation) [Rowley 1970]; NaHCO3-CO2 (required for reductive carboxylation) [Rowley 1970]
Inhibitors (-) in Saccharomyces cerevisiae: homoisocitrate (1.2 mM) [Rowley 1970]; (R,E)-(3-carboxypropylidene)malic acid (competitive) [Yamamoto 2007]; (R,E)-(3-hydroxypropylidene)malic acid (competitive) [Yamamoto 2007]; (R,Z)-(3-carboxypropylidene)malic acid (competitive) [Yamamoto 2007]; (R,Z)-(3-hydroxypropylidene)malic acid (competitive) [Yamamoto 2007]; synthesis and inhibition potency of substrate analogue inhibitors derived from 3-hydroxyalkylidene- and 3-carboxyalkylidenemalate derivatives, overview, no inhibition by 3-vinylmalate [Yamamoto 2007]; 3-carboxypropylidenemalate [Lin 2008a]; Mg-homoisocitrate [Lin 2008a]; 3-[(carboxymethyl)sulfanyl]-2-oxopropanoic acid [Yamamoto 2008]; trisodium (2S,3R)-2-(carboxylatomethoxy)-3-hydroxybutanedioate [Yamamoto 2008]; trisodium (2S,3R)-2-[(carboxylatomethyl)amino]-3-hydroxybutanedioate [Yamamoto 2008]; trisodium (2S,3S)-2-[(carboxylatomethyl)sulfanyl]-3-hydroxybutanedioate [Yamamoto 2008]; acetate (slight inhibition) [Lin 2008b]; Cl- [Lin 2008b]; product and dead-end inhibition studies in the absence of K+ [Lin 2008b]; NAD+ (substrate inhibition at high concentrations and in absence of K+, kinetics, overview) [Lin 2008b]; 3-acetylpyridine adenine dinucleotide 3'-phosphate (3-AcPyrADP, competitive versus NAD+) [Hsu 2015]; thiahomoisocitrate (competitive versus homoisocitrate) [Hsu 2015]
Ki in Saccharomyces cerevisiae: 0.072 mM for (R,Z)-(3-carboxypropylidene)malic acid (pH 7.8, 36°C, recombinant enzyme) [Yamamoto 2007]; 0.51 mM for (R,Z)-(3-hydroxypropylidene)malic acid (pH 7.8, 36°C, recombinant enzyme) [Yamamoto 2007]; 0.79 mM for (R,E)-(3-carboxypropylidene)malic acid (pH 7.8, 36°C, recombinant enzyme) [Yamamoto 2007]; 1.4 mM for (R,E)-(3-hydroxypropylidene)malic acid (pH 7.8, 36°C, recombinant enzyme) [Yamamoto 2007]; 0.002 mM for Mg-homoisocitrate (oxidate decarboxylation of homoisocitrate) [Lin 2008a]; 0.000097 mM for trisodium (2S,3S)-2-[(carboxylatomethyl)sulfanyl]-3-hydroxybutanedioate [Yamamoto 2008]; 0.01 mM for trisodium (2S,3R)-2-(carboxylatomethoxy)-3-hydroxybutanedioate [Yamamoto 2008]; 12 mM for 3-[(carboxymethyl)sulfanyl]-2-oxopropanoic acid [Yamamoto 2008]; 77 mM for NAD+ (pH 8.0, 25°C, in absence of KOAc) [Lin 2008b]
KM in Saccharomyces cerevisiae: 0.01 mM for homoisocitrate (value below) [Rowley 1970]; 0.065 mM for NADH [Rowley 1970]; 0.33 mM for NAD+ [Rowley 1970]; 1.5 mM for alpha-ketoadipate [Rowley 1970]; 1.4 mM for homoisocitric acid [Broquist 1971]; 1.4 mM for 3-carboxy-2-hydroxyadipate [Strassmann 1965]; 0.018 mM for homoisocitrate (pH 7.8, 36°C, recombinant enzyme) [Yamamoto 2007]; 0.29 mM for (2R,3S)-3-propylmalic acid (pH 7.8, 36°C, recombinant enzyme) [Yamamoto 2007]; 0.41 mM for (2R,3S)-3-allylmalic acid (pH 7.8, 36°C, recombinant enzyme) [Yamamoto 2007]; 0.44 mM for (2R,3S)-3-(4-hydroxybutyl)malate (pH 7.8, 36°C, recombinant enzyme) [Yamamoto 2007]; 0.58 mM for (2R,3S)-3-(3-hydroxypropyl)malate (pH 7.8, 36°C, recombinant enzyme) [Yamamoto 2007]; 0.6 mM for ethylmalate (pH 7.8, 36°C, recombinant enzyme) [Yamamoto 2007]; 2.1 mM for (2R,3S)-3-(2-hydroxyethyl)malate (pH 7.8, 36°C, recombinant enzyme) [Yamamoto 2007]; 3.4 mM for 3-vinylmalate (pH 7.8, 36°C, recombinant enzyme) [Yamamoto 2007]; 9.4 mM for (2R,3S)-3-(4-pentenyl)malic acid (pH 7.8, 36°C, recombinant enzyme) [Yamamoto 2007]; 0.0042 mM for homoisocitrate (oxidate decarboxylation of homoisocitrate) [Lin 2008a]; 0.09 mM for NADH (reductive carboxylation of alpha-ketoadipate) [Lin 2008a]; 0.45 mM for NAD+ (oxidate decarboxylation of homoisocitrate) [Lin 2008a]; 3.2 mM for homoisocitrate (reductive carboxylation of alpha-ketoadipate) [Lin 2008a]; 16.3 mM for CO2 (reductive carboxylation of alpha-ketoadipate) [Lin 2008a]; 0.018 mM for homoisocitrate [Yamamoto 2008]; 0.02 mM for trisodium (2S,3R)-2-(carboxylatomethoxy)-3-hydroxybutanedioate [Yamamoto 2008]; 0.15 mM for trisodium (2S,3R)-2-[(carboxylatomethyl)amino]-3-hydroxybutanedioate [Yamamoto 2008]; substitution of potassium acetate for KCl changes the kinetic mechanism of HIcDH from a steady state random to a fully ordered mechanism with the binding of Mg-HIc followed by K+ and NAD+, increase in the affinity of enzyme for Mg-HIc as a result of elimination of the inhibitory effect of Cl-, kinetic analysis, overview [Lin 2008b]; 0.3 mM for NAD+ (pH 8.0, 25°C, in presence of K+) [Lin 2008b]; 9 mM for NAD+ (pH 8.0, 25°C, in absence of K+) [Lin 2008b]; mutant enzymes kinetic analysis and pH-dependencies, overview [Lin 2009]; Michaelis-Menten kinetics, the enzyme shows a steady-state random kinetic mechanism with a preferred order of addition of Mg2+ prior to NAD+. The same step(s) limit the reaction at limiting and saturating Mg2+ concentrations. Solvent kinetic deuterium isotope effects and viscosity effects are consistent with a rate-limiting pre-catalytic conformational change at saturating reactant concentrations [Hsu 2015]
kcat in Saccharomyces cerevisiae: 0.14 s-1 for (2R,3S)-3-(4-pentenyl)malic acid (pH 7.8, 36°C, recombinant enzyme) [Yamamoto 2007]; 0.34 s-1 for (2R,3S)-3-allylmalic acid (pH 7.8, 36°C, recombinant enzyme) [Yamamoto 2007]; 0.5 s-1 for 3-vinylmalate (pH 7.8, 36°C, recombinant enzyme) [Yamamoto 2007]; 0.61 s-1 for ethylmalate (pH 7.8, 36°C, recombinant enzyme) [Yamamoto 2007]; 0.7 s-1 for (2R,3S)-3-propylmalic acid (pH 7.8, 36°C, recombinant enzyme) [Yamamoto 2007]; 0.78 s-1 for (2R,3S)-3-(2-hydroxyethyl)malate (pH 7.8, 36°C, recombinant enzyme) [Yamamoto 2007]; 2.1 s-1 for (2R,3S)-3-(4-hydroxybutyl)malate (pH 7.8, 36°C, recombinant enzyme) [Yamamoto 2007]; 4.8 s-1 for (2R,3S)-3-(3-hydroxypropyl)malate (pH 7.8, 36°C, recombinant enzyme) [Yamamoto 2007]; 17 s-1 for homoisocitrate (pH 7.8, 36°C, recombinant enzyme) [Yamamoto 2007]; 0.59 s-1 for trisodium (2S,3R)-2-(carboxylatomethoxy)-3-hydroxybutanedioate [Yamamoto 2008]; 2 s-1 for trisodium (2S,3R)-2-[(carboxylatomethyl)amino]-3-hydroxybutanedioate [Yamamoto 2008]; 17 s-1 for homoisocitrate [Yamamoto 2008]
Specific activity in Saccharomyces cerevisiae: 1.2 SE, 1 SE is change in absorption at wavelength 520 nm per 2 h per milligram of protein [Garrad 1992]; 3.8 µmol/min/mg [Rowley 1970]; substrate specificity, recombinant enzyme, overview [Yamamoto 2007]
Function in Saccharomyces cerevisiae: evolution (the enzyme is a member of the family of pyridine dinucleotide-dependent beta-hydroxyacid oxidative decarboxylating dehydrogenases, specifically the family that has (R)-beta-hydroxyacid substrates, including isocitrate dehydrogenase (ICDH) among others. Superposition of available structures of the malic enzyme, isopropylmalate dehydrogenase, IcDH, and HIcDH show a similar overall geometry of residues in the substrate and metal ion binding sites. A Lys (general base)-Tyr (general acid) pair is conserved among these enzymes. The similar structural geometry in the active site suggests a similar general chemical mechanism. Three aspartate residues are conserved in the active sites of all HIcDHs sequenced to data, and are also conserved across the family of pyridine nucleotide-dependent oxidative decarboxylases including malic enzyme) [Hsu 2015]; metabolism (homoisocitrate dehydrogenase catalyzes the fourth step of the alpha-aminadipate pathway, the NAD+-dependent conversion of homoisocitrate to alpha-ketoadipate) [Hsu 2015]; a conformational change to close the active site and organize the active site for catalysis contributes to rate limitation of the overall reaction of the Saccharomyces cerevisiae enzyme HIcDH. Residues K206 and Y150 of ScHIcDH are a Lys-Tyr pair in the active site acting as the general base and general acid in the reaction. A slow conformational change is required to close the site upon the binding of MgHIc prior to catalysis. With the slow substrate isocitrate, hydride transfer and decarboxylation steps contribute to rate limitation, and the decarboxylation step is the slower of the two [Hsu 2015]
Variants in Saccharomyces cerevisiae: K206M (site-directed mutagenesis, the active site mutant shows about 2400fold reduced activity compared to the wild-type enzyme, the Km for HIc does not change significantly) [Lin 2009]; Y150F (site-directed mutagenesis, the active site mutant shows about 680fold reduced activity compared to the wild-type enzyme, the Km for HIc does not change significantly) [Lin 2009]; D271N (site-directed mutagenesis, mutation of a metal ion ligand and binding determinant for Mg2+, to N. The mutant enzyme shows a decrease of 520fold in V and V/Km_Mg2+, suggesting that the same step(s) limit the reaction at limiting and saturating MgHIc concentrations) [Hsu 2015]; K206M (site-directed mutagenesis, inactive mutant) [Hsu 2015]; Y150F (site-directed mutagenesis, inactive mutant) [Hsu 2015]
Molecular weight in Saccharomyces cerevisiae: 48000 Da (gel filtration) [Rowley 1970]
pH optimum in Saccharomyces cerevisiae: 7 (reductive carboxylation) [Rowley 1970]; 8.3-8.8 (oxidative decarboxylation) [Rowley 1970]; 7.8 (homocitrate + NAD+) [Broquist 1971]; 7.8 [Strassmann 1965]; 7.8 (assay at) [Yamamoto 2007, Yamamoto 2008]; 7.5 (assay at) [Lin 2008a, Lin 2009]; 8 (assay at) [Lin 2008b]; mutant enzymes kinetics and pH-dependencies, overview [Lin 2009]; 5.5-9.5 (pH independence of the catalytic reaction over the range of pH 5.5-9.5) [Hsu 2015]
pH range in Saccharomyces cerevisiae: 6.1-7.7 (pH 6.1: about 60% of activity maximum, pH 7.7: about 50% of activity maximum, reductive carboxylation) [Rowley 1970]; 7.4-9.3 (pH 7.4: about 50% of activity maximum, pH 9.3: about 90% of activity maximum, oxidative decarboxylation) [Rowley 1970]; 6.5-8.5 (activity drops sharply below pH 6.5 and above pH 8.5) [Strassmann 1965]; pH-rate profile in the absence of K+, overview [Lin 2008b]; 6.2-9.5 [Lin 2009]; 5.5-9.5 (pH independence of the catalytic reaction over the range of pH 5.5-9.5, pH profiles) [Hsu 2015]
Temperature optimum in Saccharomyces cerevisiae: 30 °C (assay at) [Rowley 1970]; 37 °C (assay at) [Strassmann 1965]; 36 °C (assay at) [Yamamoto 2007]; 7 °C (reductive carboxylation) [Lin 2008a]; 7.5 °C (oxidative decarboxylation) [Lin 2008a]; 25 °C (assay at) [Lin 2008a, Lin 2008b, Lin 2009, Hsu 2015]
pH stability in Saccharomyces cerevisiae: enzyme is stable when incubated for at least 15 min over the pH range of 5.0-10.0 [Lin 2008a]
Storage in Saccharomyces cerevisiae: -20°C, ammonium sulfate precipitate, partially purified, stable [Strassmann 1965]; 0°C, potassium phosphate 20 mM, pH 7.2, 4-5 hours [Strassmann 1965]
Cloning in Saccharomyces cerevisiae: expression in Escherichia coli [Yamamoto 2007]; recombinant expression of His-tagged wild-type and mutant enzymes in Escherichia coli strain BL21(DE3) [Hsu 2015]; expression in Escherichia coli. Introduction of homocitrate synthase, homoaconitase and homoisocitrate dehydrogenase from Saccharomyces cerevisiae into Escherichia coli enables +1 carbon extension from 2-oxoglutarate to 2-oxoadipate, which is subsequently converted into glutarate by a promiscuous 2-oxo acid decarboxylase (KivD) and a succinate semialdehyde dehydrogenase (GabD) [Wang 2017]
Purification in Saccharomyces cerevisiae: partial [Broquist 1971, Strassmann 1965]; recombinant enzyme from Escherichia coli by anion exchange chromatography and gel filtration [Yamamoto 2007]; recombinant His-tagged wild-type and mutant enzymes from Escherichia coli strain BL21(DE3) by nickel affinity chrmatography [Hsu 2015]
Application in Saccharomyces cerevisiae: synthesis (novel glutarate biosynthetic pathway by incorporation of a +1 carbon chain extension pathway from 2-oxoglutarate in combination with 2-oxo acid decarboxylation pathway in Escherichia coli. Introduction of homocitrate synthase, homoaconitase and homoisocitrate dehydrogenase from Saccharomyces cerevisiae into Escherichia coli enables +1 carbon extension from 2-oxoglutarate to 2-oxoadipate, which is subsequently converted into glutarate by a promiscuous 2-oxo acid decarboxylase (KivD) and a succinate semialdehyde dehydrogenase (GabD). The recombinant Escherichia coli coexpressing all five genes produces 0.3 g/l glutarate from glucose. To further improve the titers, 2-oxoglutarate is rechanneled into carbon chain extension pathway via the clustered regularly interspersed palindromic repeats system mediated interference (CRISPRi) of essential genes sucA and sucB in tricarboxylic acid cycle. The final strain can produce 0.42 g/l glutarate, which is increased by 40% compared with the parental strain. Glutarate is one of the most potential building blocks for bioplastics) [Wang 2017]
Names used in Saccharomyces cerevisiae: HICDH [Yamamoto 2007, Lin 2008a, Lin 2008b, Lin 2009, Hsu 2015, Wang 2017]; 3-carboxy-2-hydroxyadipate dehydrogenase [Lin 2008a, Hsu 2015]; homoisocitrate dehydrogenase [Lin 2008a, Yamamoto 2008]; ScHICDH [Yamamoto 2008]; HIc [Lin 2008b]; HIc dehydrogenase [Lin 2008b, Lin 2009]; LYS12 [Wang 2017]

Protein in Thermococcus kodakarensis: studied in [Shimizu 2017]
Substrates and products in Thermococcus kodakarensis: 3-isopropylmalate + NAD+ -> alpha-ketoisocaproate + NADH + H+ + CO2 (the enzyme has low catalytic efficiency toward 3-isopropylmalate) [Shimizu 2017]; D-malate + NAD+ -> ? (weak activity) [Shimizu 2017]; homoisocitrate + NAD+ <=> alpha-ketoadipate + NADH + H+ + CO2 (highest activity) [Shimizu 2017]; homoisocitrate + NADP+ <=> alpha-ketoadipate + NADPH + H+ + CO2 [Shimizu 2017]; isocitrate + NADP+ -> 2-oxoglutarate + NADPH + H+ + CO2 [Shimizu 2017]; no activity with L-tartrate [Shimizu 2017]
Cofactors in Thermococcus kodakarensis: NAD+ (the enzyme prefers NAD+ to NADP+ as the coenzyme) [Shimizu 2017]; NADP+ [Shimizu 2017]
Metals and ions in Thermococcus kodakarensis: Mg2+ (Mn2+ or Mg2+ is required for this activity, and stronger activity is observed with Mn2+) [Shimizu 2017]; Mn2+ (Mn2+ or Mg2+ is required for this activity, and stronger activity is observed with Mn2+) [Shimizu 2017]
KM in Thermococcus kodakarensis: 0.0073 mM for homoisocitrate (wild type enzyme, with NAD+ as cosubstrate, at pH 8.0 and 60°C) [Shimizu 2017]; 0.014 mM for isocitrate (wild type enzyme, with NAD+ as cosubstrate, at pH 8.0 and 60°C) [Shimizu 2017]; 0.036 mM for NAD+ (wild type enzyme, with homoisocitrate as cosubstrate, at pH 8.0 and 60°C) [Shimizu 2017]; 0.037 mM for homoisocitrate (mutant enzyme S80A, with NAD+ as cosubstrate, at pH 8.0 and 60°C) [Shimizu 2017]; 0.042 mM for homoisocitrate (mutant enzyme L81P, with NAD+ as cosubstrate, at pH 8.0 and 60°C) [Shimizu 2017]; 0.05 mM for 3-isopropylmalate (mutant enzyme S80A, with NAD+ as cosubstrate, at pH 8.0 and 60°C) [Shimizu 2017]; 0.064 mM for homoisocitrate (wild type enzyme, with NADP+ as cosubstrate, at pH 8.0 and 60°C) [Shimizu 2017]; 0.1 mM for NAD+ (wild type enzyme, with isocitrate as cosubstrate, at pH 8.0 and 60°C) [Shimizu 2017]; 0.16 mM for NAD+ (mutant enzyme L83R, with homoisocitrate as cosubstrate, at pH 8.0 and 60°C) [Shimizu 2017]; 0.17 mM for homoisocitrate (mutant enzyme L83R, with NAD+ as cosubstrate, at pH 8.0 and 60°C) [Shimizu 2017]; 0.25 mM for NAD+ (mutant enzyme T71V, with isocitrate as cosubstrate, at pH 8.0 and 60°C) [Shimizu 2017]; 0.3 mM for isocitrate (mutant enzyme S80A, with NAD+ as cosubstrate, at pH 8.0 and 60°C) [Shimizu 2017]; 0.31 mM for 3-isopropylmalate (wild type enzyme, with NAD+ as cosubstrate, at pH 8.0 and 60°C) [Shimizu 2017]; 0.32 mM for NAD+ (mutant enzyme L81P, with homoisocitrate as cosubstrate, at pH 8.0 and 60°C) [Shimizu 2017]; 0.46 mM for homoisocitrate (mutant enzyme I82N, with NAD+ as cosubstrate, at pH 8.0 and 60°C) [Shimizu 2017]; 0.5 mM for isocitrate (mutant enzyme T71V, with NAD+ as cosubstrate, at pH 8.0 and 60°C) [Shimizu 2017]; 0.58 mM for isocitrate (mutant enzyme L83R, with NAD+ as cosubstrate, at pH 8.0 and 60°C) [Shimizu 2017]; 0.6 mM for NAD+ (mutant enzyme L81P, with isocitrate as cosubstrate, at pH 8.0 and 60°C) [Shimizu 2017]; 0.62 mM for NAD+ (mutant enzyme L83R, with isocitrate as cosubstrate, at pH 8.0 and 60°C) [Shimizu 2017]; 0.64 mM for NAD+ (mutant enzyme I82N, with homoisocitrate as cosubstrate, at pH 8.0 and 60°C) [Shimizu 2017]; 0.68 mM for 3-isopropylmalate (mutant enzyme L81P, with NAD+ as cosubstrate, at pH 8.0 and 60°C) [Shimizu 2017]; 0.71 mM for 3-isopropylmalate (mutant enzyme T71V, with NAD+ as cosubstrate, at pH 8.0 and 60°C) [Shimizu 2017]; 0.76 mM for NAD+ (mutant enzyme S80A, with isocitrate as cosubstrate, at pH 8.0 and 60°C) [Shimizu 2017]
KM in Thermococcus kodakarensis: 0.92 mM for NAD+ (mutant enzyme S80A, with homoisocitrate as cosubstrate, at pH 8.0 and 60°C) [Shimizu 2017]; 0.92 mM for NAD+ (wild type enzyme, with D-malate as cosubstrate, at pH 8.0 and 60°C) [Shimizu 2017]; 0.94 mM for homoisocitrate (mutant enzyme T71V, with NAD+ as cosubstrate, at pH 8.0 and 60°C) [Shimizu 2017]; 1 mM for NAD+ (mutant enzyme T71V, with 3-isopropylmalate as cosubstrate, at pH 8.0 and 60°C) [Shimizu 2017]; 1.2 mM for isocitrate (mutant enzyme L81P, with NAD+ as cosubstrate, at pH 8.0 and 60°C) [Shimizu 2017]; 1.2 mM for NAD+ (mutant enzyme S80A, with 3-isopropylmalate as cosubstrate, at pH 8.0 and 60°C) [Shimizu 2017]; 1.3 mM for NAD+ (mutant enzyme L81P, with 3-isopropylmalate as cosubstrate, at pH 8.0 and 60°C) [Shimizu 2017]; 1.5 mM for NAD+ (mutant enzyme T71V, with homoisocitrate as cosubstrate, at pH 8.0 and 60°C) [Shimizu 2017]; 1.5 mM for NAD+ (wild type enzyme, with 3-isopropylmalate as cosubstrate, at pH 8.0 and 60°C) [Shimizu 2017]; 1.8 mM for NAD+ (mutant enzyme I82N, with isocitrate as cosubstrate, at pH 8.0 and 60°C) [Shimizu 2017]; 2.2 mM for isocitrate (mutant enzyme I82N, with NAD+ as cosubstrate, at pH 8.0 and 60°C) [Shimizu 2017]; 4.5 mM for D-malate (wild type enzyme, with NAD+ as cosubstrate, at pH 8.0 and 60°C) [Shimizu 2017]; 7.6 mM for NADP+ (wild type enzyme, with homoisocitrate as cosubstrate, at pH 8.0 and 60°C) [Shimizu 2017]
kcat in Thermococcus kodakarensis: 0.099 s-1 for NAD+ (wild type enzyme, with D-malate as cosubstrate, at pH 8.0 and 60°C) [Shimizu 2017]; 0.099 s-1 for D-malate (wild type enzyme, with NAD+ as cosubstrate, at pH 8.0 and 60°C) [Shimizu 2017]; 0.22 s-1 for isocitrate (mutant enzyme T71V, with NAD+ as cosubstrate, at pH 8.0 and 60°C) [Shimizu 2017]; 0.71 s-1 for isocitrate (mutant enzyme S80A, with NAD+ as cosubstrate, at pH 8.0 and 60°C) [Shimizu 2017]; 1 s-1 for isocitrate (mutant enzyme I82N, with NAD+ as cosubstrate, at pH 8.0 and 60°C) [Shimizu 2017]; 1.1 s-1 for isocitrate (mutant enzyme L81P, with NAD+ as cosubstrate, at pH 8.0 and 60°C) [Shimizu 2017]; 1.5 s-1 for 3-isopropylmalate (mutant enzyme L81P, with NAD+ as cosubstrate, at pH 8.0 and 60°C) [Shimizu 2017]; 2.3 s-1 for 3-isopropylmalate (mutant enzyme S80A, with NAD+ as cosubstrate, at pH 8.0 and 60°C) [Shimizu 2017]; 4.8 s-1 for homoisocitrate (mutant enzyme T71V, with NAD+ as cosubstrate, at pH 8.0 and 60°C) [Shimizu 2017]; 4.8 s-1 for NAD+ (wild type enzyme, with 3-isopropylmalate as cosubstrate, at pH 8.0 and 60°C) [Shimizu 2017]; 4.8 s-1 for 3-isopropylmalate (wild type enzyme, with NAD+ as cosubstrate, at pH 8.0 and 60°C) [Shimizu 2017]; 5 s-1 for NAD+ (wild type enzyme, with isocitrate as cosubstrate, at pH 8.0 and 60°C) [Shimizu 2017]; 5 s-1 for isocitrate (wild type enzyme, with NAD+ as cosubstrate, at pH 8.0 and 60°C) [Shimizu 2017]; 6.6 s-1 for isocitrate (mutant enzyme L83R, with NAD+ as cosubstrate, at pH 8.0 and 60°C) [Shimizu 2017]; 6.9 s-1 for homoisocitrate (mutant enzyme S80A, with NAD+ as cosubstrate, at pH 8.0 and 60°C) [Shimizu 2017]; 9.4 s-1 for 3-isopropylmalate (mutant enzyme T71V, with NAD+ as cosubstrate, at pH 8.0 and 60°C) [Shimizu 2017]; 12 s-1 for NADP+ (wild type enzyme, with homoisocitrate as cosubstrate, at pH 8.0 and 60°C) [Shimizu 2017]; 12 s-1 for homoisocitrate (wild type enzyme, with NADP+ as cosubstrate, at pH 8.0 and 60°C) [Shimizu 2017]; 13 s-1 for homoisocitrate (mutant enzyme L81P, with NAD+ as cosubstrate, at pH 8.0 and 60°C) [Shimizu 2017]; 17 s-1 for NAD+ (wild type enzyme, with homoisocitrate as cosubstrate, at pH 8.0 and 60°C) [Shimizu 2017]; 17 s-1 for homoisocitrate (wild type enzyme, with NAD+ as cosubstrate, at pH 8.0 and 60°C) [Shimizu 2017]; 43 s-1 for homoisocitrate (mutant enzyme L83R, with NAD+ as cosubstrate, at pH 8.0 and 60°C) [Shimizu 2017]; 45 s-1 for homoisocitrate (mutant enzyme I82N, with NAD+ as cosubstrate, at pH 8.0 and 60°C) [Shimizu 2017]
kcat/KM in Thermococcus kodakarensis: 0.022 mM-1 s-1 for D-malate (wild type enzyme, with NAD+ as cosubstrate, at pH 8.0 and 60°C) [Shimizu 2017]; 0.11 mM-1 s-1 for NAD+ (wild type enzyme, with D-malate as cosubstrate, at pH 8.0 and 60°C) [Shimizu 2017]; 0.44 mM-1 s-1 for isocitrate (mutant enzyme T71V, with NAD+ as cosubstrate, at pH 8.0 and 60°C) [Shimizu 2017]; 0.45 mM-1 s-1 for isocitrate (mutant enzyme I82N, with NAD+ as cosubstrate, at pH 8.0 and 60°C) [Shimizu 2017]; 0.56 mM-1 s-1 for NAD+ (mutant enzyme I82N, with isocitrate as cosubstrate, at pH 8.0 and 60°C) [Shimizu 2017]; 0.88 mM-1 s-1 for NAD+ (mutant enzyme T71V, with isocitrate as cosubstrate, at pH 8.0 and 60°C) [Shimizu 2017]; 0.92 mM-1 s-1 for isocitrate (mutant enzyme L81P, with NAD+ as cosubstrate, at pH 8.0 and 60°C) [Shimizu 2017]; 0.93 mM-1 s-1 for NAD+ (mutant enzyme S80A, with isocitrate as cosubstrate, at pH 8.0 and 60°C) [Shimizu 2017]; 1.2 mM-1 s-1 for NAD+ (mutant enzyme L81P, with 3-isopropylmalate as cosubstrate, at pH 8.0 and 60°C) [Shimizu 2017]; 1.6 mM-1 s-1 for NADP+ (wild type enzyme, with homoisocitrate as cosubstrate, at pH 8.0 and 60°C) [Shimizu 2017]; 1.8 mM-1 s-1 for NAD+ (mutant enzyme L81P, with isocitrate as cosubstrate, at pH 8.0 and 60°C) [Shimizu 2017]; 1.9 mM-1 s-1 for NAD+ (mutant enzyme S80A, with 3-isopropylmalate as cosubstrate, at pH 8.0 and 60°C) [Shimizu 2017]; 2.2 mM-1 s-1 for 3-isopropylmalate (mutant enzyme L81P, with NAD+ as cosubstrate, at pH 8.0 and 60°C) [Shimizu 2017]; 2.4 mM-1 s-1 for isocitrate (mutant enzyme S80A, with NAD+ as cosubstrate, at pH 8.0 and 60°C) [Shimizu 2017]; 3.2 mM-1 s-1 for NAD+ (mutant enzyme T71V, with homoisocitrate as cosubstrate, at pH 8.0 and 60°C) [Shimizu 2017]; 3.2 mM-1 s-1 for NAD+ (wild type enzyme, with 3-isopropylmalate as cosubstrate, at pH 8.0 and 60°C) [Shimizu 2017]; 5.1 mM-1 s-1 for homoisocitrate (mutant enzyme T71V, with NAD+ as cosubstrate, at pH 8.0 and 60°C) [Shimizu 2017]; 7.5 mM-1 s-1 for NAD+ (mutant enzyme S80A, with homoisocitrate as cosubstrate, at pH 8.0 and 60°C) [Shimizu 2017]; 9.4 mM-1 s-1 for NAD+ (mutant enzyme T71V, with 3-isopropylmalate as cosubstrate, at pH 8.0 and 60°C) [Shimizu 2017]; 11 mM-1 s-1 for NAD+ (mutant enzyme L83R, with isocitrate as cosubstrate, at pH 8.0 and 60°C) [Shimizu 2017]; 11 mM-1 s-1 for isocitrate (mutant enzyme L83R, with NAD+ as cosubstrate, at pH 8.0 and 60°C) [Shimizu 2017]; 13 mM-1 s-1 for 3-isopropylmalate (mutant enzyme T71V, with NAD+ as cosubstrate, at pH 8.0 and 60°C) [Shimizu 2017]
kcat/KM in Thermococcus kodakarensis: 15 mM-1 s-1 for 3-isopropylmalate (wild type enzyme, with NAD+ as cosubstrate, at pH 8.0 and 60°C) [Shimizu 2017]; 41 mM-1 s-1 for NAD+ (mutant enzyme L81P, with homoisocitrate as cosubstrate, at pH 8.0 and 60°C) [Shimizu 2017]; 46 mM-1 s-1 for 3-isopropylmalate (mutant enzyme S80A, with NAD+ as cosubstrate, at pH 8.0 and 60°C) [Shimizu 2017]; 50 mM-1 s-1 for NAD+ (wild type enzyme, with isocitrate as cosubstrate, at pH 8.0 and 60°C) [Shimizu 2017]; 70 mM-1 s-1 for NAD+ (mutant enzyme I82N, with homoisocitrate as cosubstrate, at pH 8.0 and 60°C) [Shimizu 2017]; 98 mM-1 s-1 for homoisocitrate (mutant enzyme I82N, with NAD+ as cosubstrate, at pH 8.0 and 60°C) [Shimizu 2017]; 190 mM-1 s-1 for homoisocitrate (mutant enzyme S80A, with NAD+ as cosubstrate, at pH 8.0 and 60°C) [Shimizu 2017]; 190 mM-1 s-1 for homoisocitrate (wild type enzyme, with NADP+ as cosubstrate, at pH 8.0 and 60°C) [Shimizu 2017]; 250 mM-1 s-1 for homoisocitrate (mutant enzyme L83R, with NAD+ as cosubstrate, at pH 8.0 and 60°C) [Shimizu 2017]; 270 mM-1 s-1 for NAD+ (mutant enzyme L83R, with homoisocitrate as cosubstrate, at pH 8.0 and 60°C) [Shimizu 2017]; 310 mM-1 s-1 for homoisocitrate (mutant enzyme L81P, with NAD+ as cosubstrate, at pH 8.0 and 60°C) [Shimizu 2017]; 360 mM-1 s-1 for isocitrate (wild type enzyme, with NAD+ as cosubstrate, at pH 8.0 and 60°C) [Shimizu 2017]; 470 mM-1 s-1 for NAD+ (wild type enzyme, with homoisocitrate as cosubstrate, at pH 8.0 and 60°C) [Shimizu 2017]; 2300 mM-1 s-1 for homoisocitrate (wild type enzyme, with NAD+ as cosubstrate, at pH 8.0 and 60°C) [Shimizu 2017]
Function in Thermococcus kodakarensis: metabolism (the enzyme is involved in lysine biosynthesis) [Shimizu 2017]
Variants in Thermococcus kodakarensis: I82N (the mutant shows decreased catalytic efficiency with homoisocitrate and isocitrate compared to the wild type enzyme and has no activity with 3-isopropylmalate) [Shimizu 2017]; L81P (the mutant shows decreased catalytic efficiency with homoisocitrate, isocitrate and 3-isopropylmalate compared to the wild type enzyme) [Shimizu 2017]; L83R (the mutant shows decreased catalytic efficiency with homoisocitrate and isocitrate compared to the wild type enzyme and has no activity with 3-isopropylmalate) [Shimizu 2017]; S80A (the mutant shows decreased catalytic efficiency with homoisocitrate, isocitrate and 3-isopropylmalate compared to the wild type enzyme) [Shimizu 2017]; T71V (the mutant shows decreased catalytic efficiency with homoisocitrate and isocitrate, as well as increased catalytic efficiency with 3-isopropylmalate compared to the wild type enzyme) [Shimizu 2017]
Subunits in Thermococcus kodakarensis: homotetramer (x-ray crystallography) [Shimizu 2017]
Molecular weight in Thermococcus kodakarensis: 238300 Da (gel filtration) [Shimizu 2017]
Crystal structure in Thermococcus kodakarensis: His6-tagged recombinant apoenzyme, hanging drop vapor diffusion method, using 100 mM HEPES-NaOH (pH 7.5), 200 mM NaCl, and 10% (v/v) 2-propanol. Enzyme in complex with homoisocitrate and Mn2+, hanging drop vapor diffusion method, using 100 mM HEPES-NaOH (pH 7.5), 200 mM NaCl, and 10% (v/v) 2-propanol. Enzyme in complex with isocitrate and Mn2+, hanging drop vapor diffusion method, using 100 mM Tris-HCl (pH 7.5), 200 mM NaCl, and 30% (v/v) 2-methyl-2,4-pentanediol. Enzyme in complex with 3-isopropylmalate and Mn2+, hanging drop vapor diffusion method, using 100 mM HEPES-NaOH (pH 7.5), 200 mM NaCl, and 36% (v/v) 2-methyl-2,4-pentanediol [Shimizu 2017]
Cloning in Thermococcus kodakarensis: expressed in Escherichia coli BL21-CodonPlus (DE3)-RIL cells [Shimizu 2017]
Purification in Thermococcus kodakarensis: Ni-NTA His-Bind column chromatography [Shimizu 2017]
Names used in Thermococcus kodakarensis: beta-decarboxylating dehydrogenase [Shimizu 2017]; HIc dehydrogenase [Shimizu 2017]; HICDH [Shimizu 2017]; TK0280 [Shimizu 2017]

References:
[Garrad 1992] Garrad, R.C.; Bhattacharjee, J.K.; J. Bacteriol. 174, 7379-7384 (1992) Lysine biosynthesis in selected pathogenic fungi: characterization of lysine auxotrophs and the cloned LYS1 gene of Candida albicans
[Rowley 1970] Rowley, B.; Tucci, A.F. Homoisocitric dehydrogenase from yeast (1970), Arch. Biochem. Biophys., 141, 499-510.
[Broquist 1971] Broquist, H.P. Homoisocitric Dehydrogenase (1971), Methods Enzymol., 17B, 118-119.
[Strassmann 1965] Strassmann, M.; Ceci, L.N. Enzymatic formation of alpha-ketoadipic acid from homoisocitric acid (1965), J. Biol. Chem., 240, 4357-4361.
[Yamamoto 2007] Yamamoto, T.; Miyazaki, K.; Eguchi, T.; Bioorg. Med. Chem. 15, 1346-1355 (2007) Substrate specificity analysis and inhibitor design of homoisocitrate dehydrogenase
[Lin 2008a] Lin, Y.; Volkman, J.; Nicholas, K.M.; Yamamoto, T.; Eguchi, T.; Nimmo, S.L.; West, A.H.; Cook, P.F. Chemical mechanism of homoisocitrate dehydrogenase from Saccharomyces cerevisiae (2008), Biochemistry, 47, 4169-4180.
[Yamamoto 2008] Yamamoto, T.; Eguchi, T. Thiahomoisocitrate: a highly potent inhibitor of homoisocitrate dehydrogenase involved in the alpha-aminoadipate pathway (2008), Bioorg. Med. Chem., 16, 3372-3376.
[Lin 2008b] Lin, Y.; West, A.H.; Cook, P.F. Potassium is an activator of homoisocitrate dehydrogenase from Saccharomyces cerevisiae (2008), Biochemistry, 47, 10809-10815.
[Lin 2009] Lin, Y.; West, A.H.; Cook, P.F. Site-directed mutagenesis as a probe of the acid-base catalytic mechanism of homoisocitrate dehydrogenase from Saccharomyces cerevisiae (2009), Biochemistry, 48, 7305-7312.
[Hsu 2015] Hsu, C.; West, A.H.; Cook, P.F. Evidence for an induced conformational change in the catalytic mechanism of homoisocitrate dehydrogenase for Saccharomyces cerevisiae: Characterization of the D271N mutant enzyme (2015), Arch. Biochem. Biophys., 584, 20-27.
[Wang 2017] Wang, J.; Wu, Y.; Sun, X.; Yuan, Q.; Yan, Y. De novo biosynthesis of glutarate via alpha-keto acid carbon chain extension and decarboxylation pathway in Escherichia coli (2017), ACS Synth. Biol., 6, 1922-1930 .
[Shimizu 2017] Shimizu, T.; Yin, L.; Yoshida, A.; Yokooji, Y.; Hachisuka, S.; Sato, T.; Tomita, T.; Nishida, H.; Atomi, H.; Kuzuyama, T.; Nishiyama, M. Structure and function of an ancestral-type beta-decarboxylating dehydrogenase from Thermococcus kodakarensis (2017), Biochem. J., 474, 105-122 .